santalene biosynthesis II

Organisms with evidence: Santalum spicatum, Santalum austrocaledonicum, Santalum album
Source: PlantCyc 17.0

Reactions in order:
1. (2E,6E)-farnesyl pyrophosphate => (S)-β-bisabolene + pyrophosphate (EC 4.2.3.55; RXN-8429)
   enzyme: santalene synthase [Santalum austrocaledonicum], encoded by SSy; evidence: PMID 21454632. Note: A cDNA clone was isolated from Santalum austrocaledonicum xylem EST library. The cDNA was recombinantly expressed in E.coli and the expressed protein was biochemically characterized. The gene named SauSSy encoded a terpene synthase which is orthologous to santalene synthase of Santalum album. The enzyme converts (2E,6E)-farnesyl diphosphate to (+)-α-santalene, (-)-β-santalene, (-)-exo-α-bergamotene and (S)-β-bisabolene.
   enzyme: (-)-β-bisabolene synthase [Abies grandis], encoded by f-δsel1 (AG4); evidence: PMID 9442047. Note: δ-Selinene synthase is primarily involved in the biosynthesis of sesquiterpenes in Abies grandis (Grand Fir) but has been shown to produce a range of monoterpenes when incubated in the presence of geranyl diphosphate. Sesquiterpenes detected (in decreasing amounts): (+)-δ-selinene (25.3%), (E,E)-germacrene B (17.4%), guaia-6,9-diene (9.7%), germacrene A (6.7%), (+)-δ-amorphene (6.4%), germacrene C (3.4%), (-)-α-amorphene (2.7%), α-selinene (1.7%), (-)-β-caryophyllene (1.5%), (+)-δ-cadinene (1.4%), (Z,E)-germacrene B (1.3% tentative assignment), seli-3,7(11)-diene (1.2%), (-)-germacrene D (0.8%), α-humulene (0.7%), (S)-β-bisabolene (0.7%), sibirene (0.7%), α-guaiene (0.2%), (+)-α-cadinene (0.2%), α-ylangene (0.1%) and α-copaene (0.1%). Several additional unknown sesquiterpenes were detected in minor amounts (less than 1%). Monoterpenes detected (in decreasing amounts): (4S)-limonene (41.2%), (Z)-β-ocimene (22.4%), β-myrcene (15.1%), terpinolene (9.3%), (E)-β-ocimene (6.0%), α-terpinene (3.6%), γ-terpinene (2.4%) and several others detected in minor amounts (less than 1%).
   enzyme: (S)-beta-macrocarpene synthase, encoded by Zm00001eb412960, Zm00001eb412980
   enzyme: (S)-beta-bisabolene synthase, encoded by Zm00001eb412970, Zm00001eb412990
   enzyme: (S)-beta-bisabolene synthase [Zea mays], gene not recorded (protein Zm00001d024211_P001)
   enzyme: (-)-β-bisabolene synthase [Abies grandis], encoded by f-γhum (AG5); evidence: PMID 9442047. Note: γ-Humulene synthase is primarily involved in the biosynthesis of sesquiterpenes in Abies grandis (Grand Fir) but has been shown to produce a range of monoterpenes when incubated in the presence of geranyl diphosphate. Sesquiterpenes detected (in decreasing amounts): γ-humulene (28.6%), sibirene (15.1%), longifolene (11.8%), β-himachalene (7.2%), γ-himachalene (5.8%), α-himachalene (4.8%), (S)-β-bisabolene (3.9%), α-longipinene (3.4%), (+)-sativene (3.1%), α-ylangene (2.7%), β-gurjunene (2.0%), (E) γ-bisabolene (1.9%), β-longipinene (1.5%), (E)-β-farnesene (1.3%). A large number of sesquiterpenes produced in small amounts were also detected: α-cubebene (0.9%), (+)-δ-amorphene (0.5%), (-)-α-amorphene (0.5%), β-ylangene (0.3%), longicyclene (0.2%), α-cubebene (0.1%), (-)-β-cubebene (0.1%), α-copaene (0.1%), (Z,E)-germacrene B (0.1%), and cyclosativene (<0.1%). Twenty-six additional sesquiterpenes in amounts below 1% were detected. Monoterpenes detected (in decreasing amounts): (4S)-limonene (65%), terpinolene (21%), β-myrcene (9%), (E)-β-ocimene (5%) and several other detected in minor amounts (less than 1%).
   enzyme: santalene synthase [Santalum album], encoded by SSy; evidence: PMID 21454632. Note: A cDNA clone was isolated from Santalum album xylem EST library. The cDNA encodes for a terpene synthase (TPS).It encoded a 569 amino acid protein with 56% identity to a previously isolated TPS. The recombinant protein was characterized for biochemical properties. The enzyme was incubated with 10 mM Mg2, it converted (2E,6E)-farnesyl diphosphate into (+)-α-santalene, (-)-β-santalene, (-)-exo-α-bergamotene and (S)-β-bisabolene, as well as traces of α- and β-farnesene. SaSSy is uniquely able to accommodate both transoid and cisoid isomers of FPP.
   enzyme: (-)-β-bisabolene synthase [Arabidopsis thaliana], encoded by AT5G44630; located in cytosol; evidence: PMID 15918888. Note: The terpene synthase coded by AT5G44630 in Arabidopsis thaliana produces a large number of volatile sesquiterpenes from farnesyl diphosphate. The variety of products can be accounted for by rearrangements in unstable intermediates. The major products are (+)-α-barbatene and (+)-thujopsene, while 11 other identified compounds and a number of unidentified compounds are also produced.
   enzyme: β-bisabolene synthase [Arabidopsis thaliana], encoded by AT5G44630; located in cytosol; evidence: PMID 15918888. Note: The terpene synthase coded by AT5G44630 in Arabidopsis thaliana produces a large number of volatile sesquiterpenes from farnesyl diphosphate. The variety of products can be accounted for by rearrangements in unstable intermediates. The major products are (+)-α-barbatene and (+)-thujopsene, while 11 other identified compounds and a number of unidentified compounds are also produced.
   enzyme: (S)-β-macrocarpene synthase [Zea mays], encoded by TPS6; evidence: PMID 18524777. Note: Two genes, TPS6 and TPS 11, were isolated from Zea mays. These genes encode very similar sesquiterpene synthases that produce (S)-β-bisabolene, a common monocyclic sesquiterpene, and (S)-β-macrocarpene, an uncommon bicyclic olefin. Both genes were cloned and expressed in Escherichia coli, and the recombinant proteins were partially purified. The partially-purified enzymes were incubated with the potential substrates GPP, FPP, and GGPP. In the presence of FPP, the major product was (S)-β-macrocarpene. In the presence of GPP, the main products were β-myrcene and (3S)-linalool, but these products were produced at a lower velocity. The formation of (S)-β-macrocarpene proceeds via a neutral β-bisabolene intermediate and requires reprotonation by a proton that may ultimately be abstracted from water. This reprotonation is dependent on the pH and the presence of a Mg2+ cofactor. A highly conserved tyrosine residue in the active center of the enzymes is important for the protonation process.
   enzyme: (-)-β-bisabolene synthase [Zea mays], encoded by TPS10; evidence: PMID 16418295. Note: A gene with sequence similarities with terpene synthases from other species was isolated from a maize ESTs library. The gene was introduced into Arabidopsis thaliana (which does not normally release volatile terpenes at the rosette stage) for analysis of mixture of sesquiterpenes produced by the gene product. The enzyme encoded by the maize TPS10 was thereby shown to produce (in decreasing quantities): (E)-β-farnesene, (-)-endo-α-bergamotene, β-sesquiphellandrene, (S)-β-bisabolene, α-zingiberene and sesquisabinene. The gene was also heterologously expressed in Escherichia coli, where it was shown to produce the same mixture of sesquiterpenes.
2. (2E,6E)-farnesyl pyrophosphate => (-)-exo-α-bergamotene + pyrophosphate (EC 4.2.3.81; RXN-8621)
   enzyme: santalene synthase [Santalum austrocaledonicum], encoded by SSy; evidence: PMID 21454632. Note: A cDNA clone was isolated from Santalum austrocaledonicum xylem EST library. The cDNA was recombinantly expressed in E.coli and the expressed protein was biochemically characterized. The gene named SauSSy encoded a terpene synthase which is orthologous to santalene synthase of Santalum album. The enzyme converts (2E,6E)-farnesyl diphosphate to (+)-α-santalene, (-)-β-santalene, (-)-exo-α-bergamotene and (S)-β-bisabolene.
   enzyme: santalene synthase [Santalum album], encoded by SSy; evidence: PMID 21454632. Note: A cDNA clone was isolated from Santalum album xylem EST library. The cDNA encodes for a terpene synthase (TPS).It encoded a 569 amino acid protein with 56% identity to a previously isolated TPS. The recombinant protein was characterized for biochemical properties. The enzyme was incubated with 10 mM Mg2, it converted (2E,6E)-farnesyl diphosphate into (+)-α-santalene, (-)-β-santalene, (-)-exo-α-bergamotene and (S)-β-bisabolene, as well as traces of α- and β-farnesene. SaSSy is uniquely able to accommodate both transoid and cisoid isomers of FPP.
   enzyme: (E)-α-bergamotene synthase [Zea mays], encoded by TPS10; evidence: PMID 16418295. Note: A gene with sequence similarities with terpene synthases from other species was isolated from a maize ESTs library. The gene was introduced into Arabidopsis thaliana (which does not normally release volatile terpenes at the rosette stage) for analysis of mixture of sesquiterpenes produced by the gene product. The enzyme encoded by the maize TPS10 was thereby shown to produce (in decreasing quantities): (E)-β-farnesene, (-)-endo-α-bergamotene, β-sesquiphellandrene, (S)-β-bisabolene, α-zingiberene and sesquisabinene. The gene was also heterologously expressed in Escherichia coli, where it was shown to produce the same mixture of sesquiterpenes.
   enzyme: trans-α-bergamotene synthase [Lavandula angustifolia], encoded by LaBERS; evidence: PMID 17662687. Note: A cDNA clone was isolated from Lavandula angustifolia leaves and flowers. The cDNA encoded an enzyme that catalyzed the conversion of (2E,6E)-farnesyl pyrophosphate to trans (-)-endo-α-bergamotene. This represents the first reported trans-α-bergamotene synthase
   enzyme: santalene and bergamontene synthase [Solanum habrochaites], encoded by SBS; evidence: PMID 19155349. Note: A cDNA clone was isolated from wild tomato Solanum habrochaites and the expressed in E.coli the recombinant protein was purified. The expressed protein was shown to be a terpene synthase acting specifically on (2Z,6Z)-farnesyl pyrophosphate to produce three major terpenes (-)-endo-α-bergamotene (+)-endo-β-bergamotene and santalene.
3. (2E,6E)-farnesyl pyrophosphate => (-)-β-santalene + pyrophosphate (EC 4.2.3.83; RXN-12494)
   enzyme: santalene synthase [Santalum austrocaledonicum], encoded by SSy; evidence: PMID 21454632. Note: A cDNA clone was isolated from Santalum austrocaledonicum xylem EST library. The cDNA was recombinantly expressed in E.coli and the expressed protein was biochemically characterized. The gene named SauSSy encoded a terpene synthase which is orthologous to santalene synthase of Santalum album. The enzyme converts (2E,6E)-farnesyl diphosphate to (+)-α-santalene, (-)-β-santalene, (-)-exo-α-bergamotene and (S)-β-bisabolene.
   enzyme: santalene synthase [Santalum album], encoded by SSy; evidence: PMID 21454632. Note: A cDNA clone was isolated from Santalum album xylem EST library. The cDNA encodes for a terpene synthase (TPS).It encoded a 569 amino acid protein with 56% identity to a previously isolated TPS. The recombinant protein was characterized for biochemical properties. The enzyme was incubated with 10 mM Mg2, it converted (2E,6E)-farnesyl diphosphate into (+)-α-santalene, (-)-β-santalene, (-)-exo-α-bergamotene and (S)-β-bisabolene, as well as traces of α- and β-farnesene. SaSSy is uniquely able to accommodate both transoid and cisoid isomers of FPP.
4. (2E,6E)-farnesyl pyrophosphate => (+)-α-santalene + pyrophosphate (EC 4.2.3.82; RXN-12493)
   enzyme: santalene synthase [Santalum austrocaledonicum], encoded by SSy; evidence: PMID 21454632. Note: A cDNA clone was isolated from Santalum austrocaledonicum xylem EST library. The cDNA was recombinantly expressed in E.coli and the expressed protein was biochemically characterized. The gene named SauSSy encoded a terpene synthase which is orthologous to santalene synthase of Santalum album. The enzyme converts (2E,6E)-farnesyl diphosphate to (+)-α-santalene, (-)-β-santalene, (-)-exo-α-bergamotene and (S)-β-bisabolene.
   enzyme: santalene synthase [Santalum album], encoded by SSy; evidence: PMID 21454632. Note: A cDNA clone was isolated from Santalum album xylem EST library. The cDNA encodes for a terpene synthase (TPS).It encoded a 569 amino acid protein with 56% identity to a previously isolated TPS. The recombinant protein was characterized for biochemical properties. The enzyme was incubated with 10 mM Mg2, it converted (2E,6E)-farnesyl diphosphate into (+)-α-santalene, (-)-β-santalene, (-)-exo-α-bergamotene and (S)-β-bisabolene, as well as traces of α- and β-farnesene. SaSSy is uniquely able to accommodate both transoid and cisoid isomers of FPP.
   enzyme: santalene synthase [Santalum spicatum], encoded by SSy; evidence: PMID 21454632. Note: A cDNA clone was isolated from Santalum spicatum xylem EST library. The cDNA was recombinantly expressed in E.coli. The expressed protein was biochemically characterized. The gene encoded a terpene synthase whic orthologous to the santalene synthase of Santalum album. The enzyme converted (2E,6E)-farnesyl diphosphate to (+)-α-santalene, (-)-β-santalene, (-)-exo-α-bergamotene and (S)-β-bisabolene.

Genes (12): SSy, f-δsel1, Zm00001eb412960, Zm00001eb412970, f-γhum, AT5G44630, TPS6, TPS10, Zm00001eb412980, Zm00001eb412990, LaBERS, SBS

Identifier: PWY-6836
Pathway class: Sesquiterpenoid Biosynthesis
Expected taxonomic range: Santalum
References: PMID 21454632, 17045624

Summary:
Sandalwood is grown in India, Australia and China, the scented wood and oil are prized for their fragrances and use in cosmetics and medicinal use [PMID 17045624]. The oil is produced by the heartwood and the oil components have been isolated and characterized in Santalum album, Santalum spicatum and the Chinese sandal. In addition to the santanols it is composed of sesquiterpenoids mainly the (+)-α-santalene and the (-)-β-santalene and a host of other terpenes in minor and varying quantities. Four structural classes of sesquiterpenoids have been isolated and found as co-occuring sesquiterpenes; (+)-α-santalene, (-)-β-santalene and bergamotene; and β-curcumene; β-bisabolene and α-bisabolol and along with four unidentified sesquiterpenes [PMID 17045624]. The lack of a common structural intermediate between these compounds is said to indicate the possibility of four different classes of sesquiterpene cyclases to be present in sandal wood trees. The study by [PMID 21454632] was designed to isolate the various enzymes responsible for the biosynthesis of santalene and other terpenes that are responsible for the typical fragrance of sandalwood oil. Molecular analysis led to the isolation and cloning of three terpene synthases from three divergent species of sandalwood; Santalum album, Santalum austrocaledonicum and Santalum spicatum. The genes named SaSSy, SauSSy, and SspiSSy encoded enzymes that catalyzed the formation of α-, β-, epi-β-santalene, and α-exo-bergamotene from (E,E)-farnesyl diphosphate (E,E-FPP) shown here in this pathway [PMID 21454632]. The enzymes catalyzed the formation of the products by converting the substrate (E,E)-farnesyl diphosphate (E,E-FPP). The santalene synthases that catalyze the conversion of (2Z,6Z)-farnesyl diphosphate is shown here santalene biosynthesis I.
